7-hydroxycoumarin
Mus musculus, Comparative Toxicogenomics Database, MeSH C031477

Interactions in context:
- 7-hydroxycoumarin inhibits the reaction [Dietary Fats results in decreased expression of ADIPOQ protein] (PMID 24661945)
- 7-hydroxycoumarin inhibits the reaction [Dietary Fats results in decreased activity of CAT protein] (PMID 24661945)
- 7-hydroxycoumarin inhibits the reaction [Dietary Fats results in increased activity of CYP2E1 protein] (PMID 24661945)
- SULT1A1 protein results in increased sulfation of 7-hydroxycoumarin (PMID 11181495)

Effects on cell and tissue processes:
- 7-hydroxycoumarin inhibits the reaction [Dietary Fats results in decreased glutathione peroxidase activity], in Liver (PMID 24661945)
- 7-hydroxycoumarin inhibits the reaction [Dietary Fats results in increased hydrogen peroxide biosynthetic process], in Liver, Cytosol (PMID 24661945)
- 7-hydroxycoumarin inhibits the reaction [Dietary Fats results in increased lipid catabolic process], in Liver, Cytosol (PMID 24661945)
- 7-hydroxycoumarin inhibits the reaction [Dietary Fats results in decreased superoxide dismutase activity], in Liver (PMID 24661945)
- 7-hydroxycoumarin inhibits the reaction [Dietary Fats results in increased triglyceride biosynthetic process], in Plasma (PMID 24661945)
